Arginine and Proline Metabolism
Source: PathBank, through Pathway Commons. Organism: Homo sapiens.
Genes (24): ALDH4A1, ARG1, ASL, ASS1, CKB, CPS1, DAO, EGLN1, EGLN2, EGLN3, EPRS1, GAMT, GATM, GLUD1, GOT1, NOS1, OAT, OTC, P4HA3, PRODH, PYCR2, RARS1, RARS2, SLC25A15
Small molecules (42): (N(omega)-L-arginino)succinic acid; 1-pyrroline-2-carboxylic acid; 1-pyrroline-3-hydroxy-5-carboxylic acid; 1-pyrroline-5-carboxylic acid; 2-oxoglutaric acid; 4-hydroxy-1-pyrroline-2-carboxylic acid; 4-hydroxy-2-oxoglutaric acid; 4-hydroxy-L-glutamate(2-); ADP; ATP; D-proline; L-4-hydroxyglutamic semialdehyde; L-arginine; L-aspartic acid; L-citrulline; L-glutamic 5-semialdehyde; L-glutamic acid; L-ornithine; L-proline; N(5)-[(hydroxyamino)(imino)methyl]-L-ornithine; N-phosphocreatine; NAD(+); NADH; S-adenosyl-L-homocysteine; S-adenosyl-L-methionine; adenosine 5'-monophosphate; ammonia; carbamoyl phosphate; carbon dioxide; creatine; diphosphate(4-); fumaric acid; glycine; guanidinoacetic acid; hydrogen peroxide; nitric oxide; oxaloacetic acid; phosphoric acid; succinic acid; trans-4-hydroxy-L-proline; urea; water
The pairs below are inferred automatically from reactions and complexes. Any citations are for those, not for the pair itself.

Network:
- ALDH4A1 catalyses a step that precedes the step catalysed by CPS1, GLUD1, PRODH; OAT [PMID 454616, 1737786, 2088925, 3944130, 6819292, 8621661 and 3 more].
- ARG1 catalyses a step that precedes the step catalysed by SLC25A15 [PMID 1008818, 2241902, 2515788, 7649538, 10369256, 12807890 and 3 more].
- ASL catalyses a step that precedes the step catalysed by ARG1 [PMID 1008818, 2241902, 2263616, 2515788, 3463959, 6784763 and 5 more]; RARS1 [PMID 2263616, 6784763, 9256435, 16055448]; RARS2 [PMID 6784763].
- ASS1 catalyses a step that precedes the step catalysed by ASL [PMID 518841, 2263616, 6766737, 6784763, 9256435, 17496144 and 3 more]; EPRS1.
- CPS1 catalyses a step that precedes the step catalysed by OTC [PMID 893420, 3782067, 6249820, 6372096, 7248316, 10347186 and 3 more].
- Each of EGLN1, EGLN2, EGLN3, P4HA3 catalyses a step that precedes the step catalysed by PYCR2.
- GAMT catalyses a step that precedes the step catalysed by CKB [PMID 2001229, 2324105, 2883200, 2914937, 3034271, 4524644 and 7 more].
- GATM catalyses a step that precedes the step catalysed by OAT [PMID 3800397, 6819292]; OTC [PMID 893420, 3782067, 3800397]; RARS1, RARS2.
- GLUD1 catalyses a step that precedes the step catalysed by ALDH4A1, CPS1; OAT [PMID 429360, 1737786, 6819292, 9514741, 11903050, 12054821].
- GOT1 catalyses a step that precedes the step catalysed by EGLN1, EGLN2, EGLN3, P4HA3.
- OAT catalyses a step that precedes the step catalysed by ALDH4A1 [PMID 454616, 2088925, 3944130, 6819292, 8621661, 9514741 and 2 more]; GATM; GLUD1 [PMID 429360, 1737786, 6819292, 9514741, 11903050, 12054821]; OTC [PMID 1737786, 6372096, 6819292, 9514741, 11237854, 12538786].
- OTC catalyses a step that precedes the step catalysed by SLC25A15 [PMID 6372096, 10369256, 11237854, 12538786, 12807890, 12948741 and 1 more].
- PRODH catalyses a step that precedes the step catalysed by ALDH4A1 [PMID 8621661, 9700195, 10192398].
- Each of RARS1, RARS2 catalyses a step that precedes the step catalysed by EPRS1.
- SLC25A15 catalyses a step that precedes the step catalysed by ASS1 [PMID 518841, 10369256, 12807890, 12948741, 17496144, 18263583 and 2 more]; GATM [PMID 8547310, 14598172]; OAT [PMID 9514741, 14598172]; OTC [PMID 6372096, 10369256, 11237854, 12538786, 12807890, 12948741 and 1 more].
- Each of 1-pyrroline-5-carboxylic acid, 1-pyrroline-3-hydroxy-5-carboxylic acid is consumed under control of ALDH4A1, PRODH.
- water is consumed under control of ALDH4A1, CPS1, GLUD1.
- S-adenosyl-L-methionine is consumed under control of GAMT [PMID 2001229].
- ATP is consumed under control of CPS1, RARS1, RARS2.
- glycine is consumed under control of GATM [PMID 8547310].
- (N(omega)-L-arginino)succinic acid is consumed under control of ASL.
- L-ornithine is consumed under control of GATM, OAT, OTC.
- NAD(+) is consumed under control of ALDH4A1, GLUD1.
- L-glutamic acid is consumed under control of ALDH4A1, GLUD1, OAT.
- Each of ammonia, carbon dioxide is consumed under control of CPS1.
- D-proline is consumed under control of DAO [PMID 16141519].
- 4-hydroxy-L-glutamate(2-) is consumed under control of ALDH4A1, GOT1, PRODH.
- guanidinoacetic acid is consumed under control of GAMT [PMID 2001229, 8651275]; GATM [PMID 8547310].
- Each of L-citrulline, L-aspartic acid is consumed under control of ASS1.
- L-arginine is consumed under control of ARG1, GATM, NOS1, RARS1, RARS2.
- NADH is consumed under control of ALDH4A1.
- creatine is consumed under control of CKB [PMID 2883200, 3034271].
- L-proline is consumed under control of EGLN1, EGLN2, EGLN3, EPRS1, P4HA3, PYCR2; PRODH [PMID 10192398].
- L-glutamic 5-semialdehyde is consumed under control of ALDH4A1; OAT [PMID 9514741].
- carbamoyl phosphate is consumed under control of OTC.
- trans-4-hydroxy-L-proline is consumed under control of DAO, PRODH, PYCR2.
- L-4-hydroxyglutamic semialdehyde is consumed under control of PRODH.
- oxaloacetic acid is consumed under control of GOT1.
- 2-oxoglutaric acid is consumed under control of EGLN1, EGLN2, EGLN3, OAT, P4HA3.
- 1-pyrroline-5-carboxylic acid is used to produce L-glutamic 5-semialdehyde, L-glutamic acid, L-proline, NADH.
- water is used to produce 2-oxoglutaric acid, ADP, L-glutamic acid, NADH, ammonia, carbamoyl phosphate, phosphoric acid.
- S-adenosyl-L-methionine is used to produce S-adenosyl-L-homocysteine [PMID 1528988, 1594447, 1847521, 1965190, 2001229, 2403362 and 29 more]; creatine [PMID 2001229].
- ATP is used to produce ADP, adenosine 5'-monophosphate, carbamoyl phosphate, diphosphate(4-), phosphoric acid.
- glycine is used to produce L-ornithine; guanidinoacetic acid [PMID 8547310].
- (N(omega)-L-arginino)succinic acid is used to produce L-arginine, fumaric acid.
- L-ornithine is used to produce L-arginine, L-citrulline, L-glutamic 5-semialdehyde, L-glutamic acid, glycine.
- NAD(+) is used to produce 2-oxoglutaric acid, L-glutamic acid, NADH, ammonia.
- L-glutamic acid is used to produce 1-pyrroline-5-carboxylic acid, 2-oxoglutaric acid, L-ornithine, NAD(+), NADH, ammonia, water.
- Each of ammonia, carbon dioxide is used to produce ADP, carbamoyl phosphate, phosphoric acid.
- D-proline is used to produce 1-pyrroline-2-carboxylic acid, ammonia; hydrogen peroxide [PMID 16141519].
- 4-hydroxy-L-glutamate(2-) is used to produce 4-hydroxy-2-oxoglutaric acid, L-4-hydroxyglutamic semialdehyde, L-aspartic acid.
- guanidinoacetic acid is used to produce glycine [PMID 8547310]; L-arginine; S-adenosyl-L-homocysteine, creatine [PMID 2001229].
- Each of L-citrulline, L-aspartic acid is used to produce (N(omega)-L-arginino)succinic acid, adenosine 5'-monophosphate.
- L-arginine is used to produce L-ornithine, N(5)-[(hydroxyamino)(imino)methyl]-L-ornithine, adenosine 5'-monophosphate, diphosphate(4-), guanidinoacetic acid, urea; nitric oxide [PMID 10376602, 10376603, 10908731, 11029009, 11029403, 11044445 and 13 more].
- NADH is used to produce 1-pyrroline-5-carboxylic acid, NAD(+), water.
- creatine is used to produce N-phosphocreatine.
- L-proline is used to produce 1-pyrroline-5-carboxylic acid, D-proline, succinic acid; adenosine 5'-monophosphate [PMID 911815, 1874447, 1998498, 2176490, 2785919, 3170595 and 23 more]; trans-4-hydroxy-L-proline [PMID 2543975, 3034602, 12714038].
- L-glutamic 5-semialdehyde is used to produce 1-pyrroline-5-carboxylic acid, 2-oxoglutaric acid, L-glutamic acid, L-ornithine.
- carbamoyl phosphate is used to produce L-citrulline.
- trans-4-hydroxy-L-proline is used to produce 1-pyrroline-3-hydroxy-5-carboxylic acid, 4-hydroxy-1-pyrroline-2-carboxylic acid, ammonia, hydrogen peroxide.
- 1-pyrroline-3-hydroxy-5-carboxylic acid is used to produce 4-hydroxy-L-glutamate(2-), L-4-hydroxyglutamic semialdehyde, trans-4-hydroxy-L-proline.
- L-4-hydroxyglutamic semialdehyde is used to produce 1-pyrroline-3-hydroxy-5-carboxylic acid, 4-hydroxy-L-glutamate(2-).
- oxaloacetic acid is used to produce 4-hydroxy-2-oxoglutaric acid, L-aspartic acid.
- 2-oxoglutaric acid is used to produce L-glutamic 5-semialdehyde, L-glutamic acid, succinic acid, trans-4-hydroxy-L-proline.
- ALDH4A1 controls production of 1-pyrroline-5-carboxylic acid, 4-hydroxy-L-glutamate(2-), L-glutamic acid, NAD(+), NADH, water; L-4-hydroxyglutamic semialdehyde [PMID 15849464].
- ARG1 controls production of L-ornithine; urea [PMID 1008818, 2241902, 2515788, 7649538, 16141327].
- ASL controls production of L-arginine, fumaric acid.
- ASS1 controls production of (N(omega)-L-arginino)succinic acid, adenosine 5'-monophosphate.
- CKB controls production of N-phosphocreatine.
- CPS1 controls production of ADP, carbamoyl phosphate, phosphoric acid.
- DAO controls production of 1-pyrroline-2-carboxylic acid, 4-hydroxy-1-pyrroline-2-carboxylic acid, ammonia; hydrogen peroxide [PMID 8103425, 9153402, 16141519, 16616139, 17088322].
- Each of EGLN1, EGLN2, EGLN3, P4HA3 controls production of succinic acid, trans-4-hydroxy-L-proline.
- EPRS1 controls production of adenosine 5'-monophosphate.
- GAMT controls production of S-adenosyl-L-homocysteine, creatine [PMID 2001229].
- GATM controls production of glycine [PMID 8547310]; L-arginine, L-ornithine; guanidinoacetic acid [PMID 8547310, 9148748, 9218780, 11555793].
- GLUD1 controls production of 2-oxoglutaric acid, NADH, ammonia.
- GOT1 controls production of 4-hydroxy-2-oxoglutaric acid, L-aspartic acid.
- NOS1 controls production of nitric oxide [PMID 7526779, 8782602, 8879752, 9173876, 10206825, 10956627 and 8 more]; N(5)-[(hydroxyamino)(imino)methyl]-L-ornithine.
- OAT controls production of 2-oxoglutaric acid, L-glutamic acid, L-ornithine; L-glutamic 5-semialdehyde [PMID 9514741].
- OTC controls production of L-citrulline [PMID 6372096, 12538786].
- PRODH controls production of 1-pyrroline-3-hydroxy-5-carboxylic acid, 1-pyrroline-5-carboxylic acid, 4-hydroxy-L-glutamate(2-), L-4-hydroxyglutamic semialdehyde, L-proline, trans-4-hydroxy-L-proline.
- PYCR2 controls production of 1-pyrroline-3-hydroxy-5-carboxylic acid, 1-pyrroline-5-carboxylic acid.
- Each of RARS1, RARS2 controls production of adenosine 5'-monophosphate, diphosphate(4-).
- 1-pyrroline-5-carboxylic acid reacts with NAD(+), water.
- water reacts with ATP, L-glutamic acid, NAD(+), ammonia; carbon dioxide [PMID 7011879, 7574487, 7672338, 10677517, 10938543, 11101628 and 10 more].
- S-adenosyl-L-methionine reacts with guanidinoacetic acid [PMID 2001229].
- ATP reacts with L-arginine, ammonia, carbon dioxide.
- glycine reacts with L-arginine.
- L-ornithine reacts with 2-oxoglutaric acid, carbamoyl phosphate, guanidinoacetic acid.
- NAD(+) reacts with L-glutamic acid.
- L-glutamic acid reacts with L-glutamic 5-semialdehyde, NADH.
- ammonia reacts with carbon dioxide.
- 4-hydroxy-L-glutamate(2-) reacts with oxaloacetic acid.
- L-citrulline reacts with L-aspartic acid.
- L-proline reacts with 2-oxoglutaric acid.
- SLC25A15 controls transport of the chemical L-ornithine; L-citrulline [PMID 14598172].